Relations of Homo sapiens N6AMT1 in Comparative Toxicogenomics Database, through Pathway Commons
Pathway Commons computed the links between genes from records about chemicals. Many just mean that two genes share a chemical or a treatment in the cited papers.

N6AMT1 catalyses a step that follows the step catalysed by AQP7 [PMID 11972053, 21193388]; AQP9 [PMID 11972053, 19341753, 21193388]; AS3MT [PMID 21193388, 22005461, 22868225, 24845704, 25194983, 25997655 and 2 more]; CTSL [PMID 21193388, 23968587]; GSTO1 [PMID 12928150, 16930657, 21193388, 25997655]; GSTT1 [PMID 21193388, 32650499]; PNP [PMID 12928150, 19248796, 21193388]; SLC2A1 [PMID 17064664, 21193388]; SLCO1B1 [PMID 16479312, 21193388, 23970802].
N6AMT1 catalyses a step that precedes the step catalysed by AS3MT [PMID 22868225, 22955273, 23665909, 25194983, 25349987]; GSTO1 [PMID 10783391, 12928150, 15929903, 16930657, 21193388, 23665909]; GSTT1 [PMID 17431481, 21193388, 23665909].
N6AMT1 changes the state of CASP3 [PMID 21193388, 30262279]; CXCL8 [PMID 21193388, 24140498]; IL6 [PMID 21193388, 24140498]; PARP1 [PMID 21193388, 29774349]; PTK2 [PMID 21193388, 29774349, 30262279]; PTPN1 [PMID 21193388, 22771847]; TNF [PMID 21193388, 24140498].
N6AMT1 controls consumption of Arsenic [PMID 23665909, 27637898]; arsenite(3-) [PMID 21193388]; methylarsonic acid [PMID 21193388]; methylarsonous acid [PMID 18539146, 21193388, 25997655].
N6AMT1 controls production of dimethylarsinous acid [PMID 21193388]; methylarsonic acid [PMID 23665909].
N6AMT1 has its expression controlled by NOG [PMID 27188386].
N6AMT1 is affected by N(alpha)-methyl-L-tryptophan [PMID 31054353]; all-trans-retinoic acid [PMID 33167477]; aristolochic acid A [PMID 33212167]; cyclosporin A [PMID 22147139]; cylindrospermopsin [PMID 24921660]; dicrotophos [PMID 28302478]; dorsomorphin [PMID 27188386]; doxorubicin [PMID 29803840]; ethyl methanesulfonate [PMID 23649840]; formaldehyde [PMID 23649840]; fulvestrant [PMID 31601247]; ivermectin [PMID 32959892]; methylarsonous acid [PMID 24625837]; methylmercury chloride [PMID 28001369]; nickel atom [PMID 24768652, 25583101]; perfluorononanoic acid [PMID 32588087]; quercetin [PMID 21632981]; resorcinol [PMID 22623647]; sunitinib [PMID 31533062]; trichostatin A [PMID 24935251]; valproic acid [PMID 19136453, 21427059, 23179753, 26272509, 27188386].